Regulated operon: cotB
Species: Bacillus subtilis 168
Database: DBTBS 4.1

Genes
Genes Synonyms Direction Genome position Function COG ID
cotB
- 3714739..3715881

 

Operon evidence: Genome analysis
Reference: Genbank Z93767
Comments: Genbank Z93767 does not list a terminator for cotB, but instead suggests a cotHB-ywrJ operon.

Promoters

Binding factor Regulation Location Absolute position Binding seq.(cis-element) Experimental evidence
GerE Positive -81:-62 3715983..3716002 GAAAATGGGTATTCGCGGAA Zheng L, et al. (1992): GS FT RO
GerE Positive -71:-41 3715962..3715982 AAAGCGACAATTAGGCTATTG Zheng L, et al. (1992): GS FT RO
SigK Promoter -43:+4 3715918..3715964 TTGAATTAGTTCAACAAATAAATGTGACACGTATATATGCAGTATGT Zheng LB & Losick R (1990): PE

Terminator

Terminator sequence Absolute position Position from stop codon Free energy [kcal/mol] Downstream of
ATGGAGGAGCATCAGATAAAGTGATGCCCTTTTTCAGTTAAAGG
     >>>>>>>>>       <<<<<<<<
3714704..3714727
12..35
-11.4
cotB
